yangzheng xiaoji
Homo sapiens, Comparative Toxicogenomics Database, MeSH C579032

Yangzheng xiaoji results in decreased phosphorylation of protein:
- AKT1, PIK3CA (PMID 37699493)

Yangzheng xiaoji results in decreased expression of protein:
- BAX, BCL2 (PMID 37699493)

Yangzheng xiaoji results in increased cleavage of protein:
- CASP3 (PMID 37699493)

Yangzheng xiaoji results in increased expression of protein:
- TP53 (PMID 37699493)

Effects on cell and tissue processes:
- yangzheng xiaoji results in increased negative regulation of cell growth, in Tumor Cells, Cultured (PMID 37699493)
- yangzheng xiaoji results in increased negative regulation of cell population proliferation, in Tumor Cells, Cultured (PMID 37699493)
- yangzheng xiaoji results in increased positive regulation of apoptotic process, in Tumor Cells, Cultured (PMID 37699493)
